Mbp (MGI:MGI:96925)
GO-CAM causal activity model. Organism: Mus musculus.

Annotated activities:
- Mbp acts causally upstream of or within myelination [direct assay: PMID 14614079]
- Mbp acts causally upstream of or within sensory perception of sound [mutant phenotype: PMID 17329413]
- Mbp acts causally upstream of or within membrane organization (occurs in brain) [direct assay: PMID 20334434]
- Mbp acts causally upstream of or within response to toxic substance [direct assay: PMID 20578039]
Other statements:
- Mbp (located in cell periphery (part of oligodendrocyte)) [direct assay: PMID 16723544]
- Mbp (located in cell projection (part of oligodendrocyte)) [direct assay: PMID 16421295]
- Mbp (located in compact myelin) [direct assay: PMID 12718855]
- Mbp (located in internode region of axon (part of oligodendrocyte; part of brainstem)) [direct assay: PMID 16421295]
- Mbp (located in myelin sheath (part of corpus callosum)) [direct assay: PMID 20578039]
- Mbp (located in myelin sheath (part of oligodendrocyte; part of brainstem)) [direct assay: PMID 16421295]
- Mbp (located in myelin sheath (part of spinal cord)) [direct assay: PMID 1694232]
- Mbp (located in myelin sheath) [direct assay: PMID 29034508]
- Mbp (located in neuronal cell body (part of oligodendrocyte)) [direct assay: PMID 16421295]